A mathematical model

Component membrane
  values: V = -81.18 millivolt, R = 8.3143 joule per mole kelvin, T = 310 kelvin, F = 96.4867 coulomb per millimole, Cm = 100 picoF, stim_start = 50 millisecond, stim_end = 5e+07 millisecond, stim_period = 1000 millisecond, stim_duration = 2 millisecond, stim_amplitude = -2000 picoA
  i_st = {stim_amplitude if time >= stim_start and time <= stim_end and time - stim_start - floor((time - stim_start) / stim_period) * stim_period <= stim_duration; otherwise 0}
  d(V)/dtime = (-(i_Na + i_K1 + i_to + i_Kur + i_Kr + i_Ks + i_B_Na + i_B_Ca + i_NaK + i_CaP + i_NaCa + i_Ca_L + i_st)) / Cm
Component fast_sodium_current
  values: g_Na = 7.8 nanoS per picoF
  i_Na = Cm * g_Na * m^3 * h * j * (V - E_Na)
  E_Na = R * T / F * ln(Na_o / Na_i)
Component fast_sodium_current_m_gate
  values: m = 0.002908
  alpha_m = {3.2 if V = -47.13; otherwise 0.32 * (V + 47.13) / (1 - exp((-0.1) * (V + 47.13)))}
  beta_m = 0.08 * exp((-V) / 11)
  m_inf = alpha_m / (alpha_m + beta_m)
  tau_m = 1 / (alpha_m + beta_m)
  d(m)/dtime = (m_inf - m) / tau_m
Component fast_sodium_current_h_gate
  values: h = 0.9649
  alpha_h = {0.135 * exp((V + 80) / (-6.8)) if V < -40; otherwise 0}
  beta_h = {3.56 * exp(0.079 * V) + 310000 * exp(0.35 * V) if V < -40; otherwise 1 / (0.13 * (1 + exp((V + 10.66) / (-11.1))))}
  h_inf = alpha_h / (alpha_h + beta_h)
  tau_h = 1 / (alpha_h + beta_h)
  d(h)/dtime = (h_inf - h) / tau_h
Component fast_sodium_current_j_gate
  values: j = 0.9775
  alpha_j = {((-127140) * exp(0.2444 * V) - 3.474e-05 * exp((-0.04391) * V)) * (V + 37.78) / (1 + exp(0.311 * (V + 79.23))) if V < -40; otherwise 0}
  beta_j = {0.1212 * exp((-0.01052) * V) / (1 + exp((-0.1378) * (V + 40.14))) if V < -40; otherwise 0.3 * exp((-2.535e-07) * V) / (1 + exp((-0.1) * (V + 32)))}
  j_inf = alpha_j / (alpha_j + beta_j)
  tau_j = 1 / (alpha_j + beta_j)
  d(j)/dtime = (j_inf - j) / tau_j
Component time_independent_potassium_current
  values: g_K1 = 0.09 nanoS per picoF
  E_K = R * T / F * ln(K_o / K_i)
  i_K1 = Cm * g_K1 * (V - E_K) / (1 + exp(0.07 * (V + 80)))
Component transient_outward_K_current
  values: K_Q10 = 3, g_to = 0.1652 nanoS per picoF
  i_to = Cm * g_to * oa^3 * oi * (V - E_K)
Component transient_outward_K_current_oa_gate
  values: oa = 0.03043
  alpha_oa = 0.65 * (exp((V - (-10)) / (-8.5)) + exp((V - (-10) - 40) / (-59)))^(-1)
  beta_oa = 0.65 * (2.5 + exp((V - (-10) + 72) / 17))^(-1)
  tau_oa = (alpha_oa + beta_oa)^(-1) / K_Q10
  oa_infinity = (1 + exp((V - (-10) + 10.47) / (-17.54)))^(-1)
  d(oa)/dtime = (oa_infinity - oa) / tau_oa
Component transient_outward_K_current_oi_gate
  values: oi = 0.9992
  alpha_oi = (18.53 + 1 * exp((V - (-10) + 103.7) / 10.95))^(-1)
  beta_oi = (35.56 + 1 * exp((V - (-10) - 8.74) / (-7.44)))^(-1)
  tau_oi = (alpha_oi + beta_oi)^(-1) / K_Q10
  oi_infinity = (1 + exp((V - (-10) + 33.1) / 5.3))^(-1)
  d(oi)/dtime = (oi_infinity - oi) / tau_oi
Component ultrarapid_delayed_rectifier_K_current
  g_Kur = 0.005 + 0.05 / (1 + exp((V - 15) / (-13)))
  i_Kur = Cm * g_Kur * ua^3 * ui * (V - E_K)
Component ultrarapid_delayed_rectifier_K_current_ua_gate
  values: ua = 0.004966
  alpha_ua = 0.65 * (exp((V - (-10)) / (-8.5)) + exp((V - (-10) - 40) / (-59)))^(-1)
  beta_ua = 0.65 * (2.5 + exp((V - (-10) + 72) / 17))^(-1)
  tau_ua = (alpha_ua + beta_ua)^(-1) / K_Q10
  ua_infinity = (1 + exp((V - (-10) + 20.3) / (-9.6)))^(-1)
  d(ua)/dtime = (ua_infinity - ua) / tau_ua
Component ultrarapid_delayed_rectifier_K_current_ui_gate
  values: ui = 0.9986
  alpha_ui = (21 + 1 * exp((V - (-10) - 195) / (-28)))^(-1)
  beta_ui = 1 / exp((V - (-10) - 168) / (-16))
  tau_ui = (alpha_ui + beta_ui)^(-1) / K_Q10
  ui_infinity = (1 + exp((V - (-10) - 109.45) / 27.48))^(-1)
  d(ui)/dtime = (ui_infinity - ui) / tau_ui
Component rapid_delayed_rectifier_K_current
  values: g_Kr = 0.0294118 nanoS per picoF
  i_Kr = Cm * g_Kr * xr * (V - E_K) / (1 + exp((V + 15) / 22.4))
Component rapid_delayed_rectifier_K_current_xr_gate
  values: xr = 3.296e-05
  alpha_xr = {0.0015 if abs(V + 14.1) < 1e-10; otherwise 0.0003 * (V + 14.1) / (1 - exp((V + 14.1) / (-5)))}
  beta_xr = {0.000378361 if abs(V - 3.3328) < 1e-10; otherwise 7.3898e-05 * (V - 3.3328) / (exp((V - 3.3328) / 5.1237) - 1)}
  tau_xr = (alpha_xr + beta_xr)^(-1)
  xr_infinity = (1 + exp((V + 14.1) / (-6.5)))^(-1)
  d(xr)/dtime = (xr_infinity - xr) / tau_xr
Component slow_delayed_rectifier_K_current
  values: g_Ks = 0.129412 nanoS per picoF
  i_Ks = Cm * g_Ks * xs^2 * (V - E_K)
Component slow_delayed_rectifier_K_current_xs_gate
  values: xs = 0.01869
  alpha_xs = {0.00068 if abs(V - 19.9) < 1e-10; otherwise 4e-05 * (V - 19.9) / (1 - exp((V - 19.9) / (-17)))}
  beta_xs = {0.000315 if abs(V - 19.9) < 1e-10; otherwise 3.5e-05 * (V - 19.9) / (exp((V - 19.9) / 9) - 1)}
  tau_xs = 0.5 * (alpha_xs + beta_xs)^(-1)
  xs_infinity = (1 + exp((V - 19.9) / (-12.7)))^(-0.5)
  d(xs)/dtime = (xs_infinity - xs) / tau_xs
Component L_type_Ca_channel
  values: g_Ca_L = 0.12375 nanoS per picoF
  i_Ca_L = Cm * g_Ca_L * d * f * f_Ca * (V - 65)
Component L_type_Ca_channel_d_gate
  values: d = 0.0001367
  d_infinity = (1 + exp((V + 10) / (-8)))^(-1)
  tau_d = {4.579 / (1 + exp((V + 10) / (-6.24))) if abs(V + 10) < 1e-10; otherwise (1 - exp((V + 10) / (-6.24))) / (0.035 * (V + 10) * (1 + exp((V + 10) / (-6.24))))}
  d(d)/dtime = (d_infinity - d) / tau_d
Component L_type_Ca_channel_f_gate
  values: f = 0.9996
  f_infinity = exp((-(V + 28)) / 6.9) / (1 + exp((-(V + 28)) / 6.9))
  tau_f = 9 * (0.0197 * exp((-0.0337^2) * (V + 10)^2) + 0.02)^(-1)
  d(f)/dtime = (f_infinity - f) / tau_f
Component L_type_Ca_channel_f_Ca_gate
  values: f_Ca = 0.7755
  f_Ca_infinity = (1 + Ca_i / 0.00035)^(-1)
  tau_f_Ca = 2
  d(f_Ca)/dtime = (f_Ca_infinity - f_Ca) / tau_f_Ca
Component sodium_potassium_pump
  values: Km_Na_i = 10 millimolar, Km_K_o = 1.5 millimolar, i_NaK_max = 0.599339 picoA per picoF
  sigma = 1 / 7 * (exp(Na_o / 67.3) - 1)
  f_NaK = (1 + 0.1245 * exp((-0.1) * F * V / (R * T)) + 0.0365 * sigma * exp((-F) * V / (R * T)))^(-1)
  i_NaK = Cm * i_NaK_max * f_NaK * 1 / (1 + (Km_Na_i / Na_i)^1.5) * K_o / (K_o + Km_K_o)
Component background_currents
  values: g_B_Na = 0.000674438 nanoS per picoF, g_B_Ca = 0.001131 nanoS per picoF, g_B_K = 0 nanoS per picoF
  E_Ca = R * T / (2 * F) * ln(Ca_o / Ca_i)
  i_B_Na = Cm * g_B_Na * (V - E_Na)
  i_B_Ca = Cm * g_B_Ca * (V - E_Ca)
  i_B_K = Cm * g_B_K * (V - E_K)
Component Na_Ca_exchanger_current
  values: I_NaCa_max = 1600 picoA per picoF, K_mNa = 87.5 millimolar, K_mCa = 1.38 millimolar, K_sat = 0.1, gamma = 0.35
  i_NaCa = Cm * I_NaCa_max * (exp(gamma * F * V / (R * T)) * Na_i^3 * Ca_o - exp((gamma - 1) * F * V / (R * T)) * Na_o^3 * Ca_i) / ((K_mNa^3 + Na_o^3) * (K_mCa + Ca_o) * (1 + K_sat * exp((gamma - 1) * V * F / (R * T))))
Component sarcolemmal_calcium_pump_current
  values: i_CaP_max = 0.275 picoA per picoF
  i_CaP = Cm * i_CaP_max * Ca_i / (0.0005 + Ca_i)
Component Ca_release_current_from_JSR
  values: K_rel = 30 per millisecond
  Fn = 1000 * (1e-15 * V_rel * i_rel - 1e-15 / (2 * F) * (0.5 * i_Ca_L - 0.2 * i_NaCa))
  i_rel = K_rel * u^2 * v * w * (Ca_rel - Ca_i)
Component Ca_release_current_from_JSR_u_gate
  values: u = 2.35e-112
  tau_u = 8
  u_infinity = (1 + exp((-(Fn - 3.4175e-13)) / 1.367e-15))^(-1)
  d(u)/dtime = (u_infinity - u) / tau_u
Component Ca_release_current_from_JSR_v_gate
  values: v = 1
  tau_v = 1.91 + 2.09 * (1 + exp((-(Fn - 3.4175e-13)) / 1.367e-15))^(-1)
  v_infinity = 1 - (1 + exp((-(Fn - 6.835e-14)) / 1.367e-15))^(-1)
  d(v)/dtime = (v_infinity - v) / tau_v
Component Ca_release_current_from_JSR_w_gate
  values: w = 0.9992
  tau_w = {6 * 0.2 / 1.3 if abs(V - 7.9) < 1e-10; otherwise 6 * (1 - exp((-(V - 7.9)) / 5)) / ((1 + 0.3 * exp((-(V - 7.9)) / 5)) * 1 * (V - 7.9))}
  w_infinity = 1 - (1 + exp((-(V - 40)) / 17))^(-1)
  d(w)/dtime = (w_infinity - w) / tau_w
Component transfer_current_from_NSR_to_JSR
  values: tau_tr = 180 millisecond
  i_tr = (Ca_up - Ca_rel) / tau_tr
Component Ca_uptake_current_by_the_NSR
  values: I_up_max = 0.005 millimolar per millisecond, K_up = 0.00092 millimolar
  i_up = I_up_max / (1 + K_up / Ca_i)
Component Ca_leak_current_by_the_NSR
  values: Ca_up_max = 15 millimolar
  i_up_leak = I_up_max * Ca_up / Ca_up_max
Component Ca_buffers
  values: CMDN_max = 0.05 millimolar, TRPN_max = 0.07 millimolar, CSQN_max = 10 millimolar, Km_CMDN = 0.00238 millimolar, Km_TRPN = 0.0005 millimolar, Km_CSQN = 0.8 millimolar
  Ca_CMDN = CMDN_max * Ca_i / (Ca_i + Km_CMDN)
  Ca_TRPN = TRPN_max * Ca_i / (Ca_i + Km_TRPN)
  Ca_CSQN = CSQN_max * Ca_rel / (Ca_rel + Km_CSQN)
Component intracellular_ion_concentrations
  values: Na_i = 11.17 millimolar, Ca_i = 0.0001013 millimolar, K_i = 139 millimolar, Ca_rel = 1.488 millimolar, Ca_up = 1.488 millimolar, V_cell = 20100 micrometre 3
  V_i = V_cell * 0.68
  V_rel = 0.0048 * V_cell
  V_up = 0.0552 * V_cell
  d(Na_i)/dtime = ((-3) * i_NaK - (3 * i_NaCa + i_B_Na + i_Na)) / (V_i * F)
  d(K_i)/dtime = (2 * i_NaK - (i_K1 + i_to + i_Kur + i_Kr + i_Ks + i_B_K)) / (V_i * F)
  d(Ca_i)/dtime = B1 / B2
  B1 = (2 * i_NaCa - (i_CaP + i_Ca_L + i_B_Ca)) / (2 * V_i * F) + (V_up * (i_up_leak - i_up) + i_rel * V_rel) / V_i
  B2 = 1 + TRPN_max * Km_TRPN / (Ca_i + Km_TRPN)^2 + CMDN_max * Km_CMDN / (Ca_i + Km_CMDN)^2
  d(Ca_up)/dtime = i_up - (i_up_leak + i_tr * V_rel / V_up)
  d(Ca_rel)/dtime = (i_tr - i_rel) * (1 + CSQN_max * Km_CSQN / (Ca_rel + Km_CSQN)^2)^(-1)
Component standard_ionic_concentrations
  values: Na_o = 140 millimolar, Ca_o = 1.8 millimolar, K_o = 5.4 millimolar

This is courtemanche_1998 (CellML model, repository opencor/speed-comparison).

Publication: PMID 9688927

Changed the name and cmeta:id of the model to reflect the proper spelling of Courtemanche.
This model has been validated by Penny Noble of Oxford University (v02 created from v01,) and is known to run in COR and PCEnv. A PCEnv session is also associated with this file.
This is the CellML description of Courtemanche et al's mathematical model of the ionic mechanisms underlying human atrial action potential properties.
fixed e-notation errors, updated curation status, removed reference link in documentation
Corrected equations: alpha_j_calculation and beta_j_calculation in fast_sodium_current_j_gate, oa_infinity_calculation in transient_outward_K_current_oa_gate, alpha_ui_calculation in ultrarapid_delayed_rectifier_K_current_ui_gate, i_Ca_L_calculation in L_type_Ca_channel, and i_rel_calculation in Ca_release_current_from_JSR.